Metabolism of RNA

Organism: Homo sapiens
Source: Reactome R-HSA-8953854; GO: RNA metabolic process (GO:0016070)

This superpathway encompasses the processes by which RNA transcription products are further modified covalently and non-covalently to yield their mature forms, and the regulation of these processes. Annotated pathways include ones for capping, splicing, and 3'-cleavage and polyadenylation to yield mature mRNA molecules that are exported from the nucleus (Hocine et al. 2010). mRNA editing and nonsense-mediated decay are also annotated. Processes leading to mRNA breakdown are described: deadenylation-dependent mRNA decay, microRNA-mediated RNA cleavage, and regulation of mRNA stability by proteins that bind AU-rich elements.psnRNP assembly is also annotated here.
The aminoacylation of mature tRNAs is annotated in the "Metabolism of proteins" superpathway, as a part of "Translation".
Evidence (PubMed): 20961978

Contains the pathways:
- mRNA Capping (followed by: Processing of Capped Intronless Pre-mRNA)
- Processing of Capped Intronless Pre-mRNA
- rRNA processing
- mRNA Editing
- Mitochondrial RNA degradation
- tRNA processing
- Non-coding RNA Metabolism
- Mitochondrial mRNA modification
- Deadenylation-dependent mRNA decay
- Insulin-like Growth Factor-2 mRNA Binding Proteins (IGF2BPs/IMPs/VICKZs) bind RNA
- Regulation of mRNA stability by proteins that bind AU-rich elements
- Nonsense-Mediated Decay (NMD)
- Nuclear RNA decay
- Processing of Capped Intron-Containing Pre-mRNA

Members (sub-pathways included) (796): A1CF, AAAS, ACIN1, ACTB, ADAR, ADARB1, ADAT1, ADAT2, ADAT3, ADRM1, AKT1, ALKBH8, ALYREF, ANP32A, APOBEC1, APOBEC2, APOBEC3A, APOBEC3B, APOBEC3C, APOBEC3H, APOBEC4, AQR, BCAS2, BMS1, BOP1, BUD13, BUD23, BUD31, BYSL, C1D, C9orf78, CACTIN, CASC3, CCAR1, CCDC12, CCNH, CD44, CDC40, CDC5L, CDK7, CDKAL1, CHERP, CHTOP, CLNS1A, CLP1, CNOT1, CNOT10, CNOT11, CNOT12, CNOT2, CNOT3, CNOT4, CNOT6, CNOT6L, CNOT7, CNOT8, CNOT9, CPSF1, CPSF2, CPSF3, CPSF4, CPSF6, CPSF7, CRNKL1, CSNK1D, CSNK1E, CSTF1, CSTF2, CSTF2T, CSTF3, CTNNBL1, CTU1, CTU2, CWC15, CWC22, CWC25, CWC27, CWF19L2, DCAF13, DCP1A, DCP1B, DCP2, DCPS, DDX1, DDX20, DDX21, DDX23, DDX39A, DDX39B, DDX41, DDX42, DDX46, DDX47, DDX49, DDX5, DDX52, DDX6, DHX15, DHX16, DHX35, DHX37, DHX38, DHX8, DHX9, DIMT1, DIS3, DKC1, DNAJC8, DUS2, DXO, EBNA1BP2, EDC3, EDC4, EFTUD2, EIF4A1, EIF4A2, EIF4A3, EIF4B, EIF4E, EIF4G1, ELAC2, ELAVL1, EMG1, ENPP2, EPRS1, ERCC2, ERCC3, ERI1, ETF1, EXOSC1, EXOSC10, EXOSC2, EXOSC3, EXOSC4, EXOSC5, EXOSC6, EXOSC7, EXOSC8, EXOSC9, FAM32A, FAM50A, FASTK, FASTKD2, FASTKD4, FASTKD5, FAU, FBL, FCF1, FIP1L1, FTSJ1, FTSJ3, FUS, FYTTD1, GAR1, GCFC2, GEMIN2, GEMIN4, GEMIN5, GEMIN6, GEMIN7, GEMIN8, GLE1, GNL3, GON7, GPATCH1, GPKOW, GPRC5A, GRSF1, GSPT1, GSPT2, GTF2F1, GTF2F2, GTF2H1, GTF2H2, GTF2H3, GTF2H4, GTF2H5, GTPBP3, H19, HBS1L, HEATR1, HNRNPA1, HNRNPA2B1, HNRNPA3, HNRNPC, HNRNPD, HNRNPF, HNRNPH1, HNRNPH2, HNRNPK, HNRNPL, HNRNPM, HNRNPR, HNRNPU, HSD17B10, HSPA1A, HSPA8, HSPB1, HTATSF1, IGF2, IGF2BP1, IGF2BP2, IGF2BP3, IK, IMP3, IMP4, ISG20L2, ISY1, J01866, KHSRP, KRR1, LAGE3, LAS1L, LCMT2, LENG1, LRPPRC, LSM1, LSM10, LSM11, LSM2, LSM3, LSM4, LSM5, LSM6, LSM7, LSM8, LTV1, LUC7L3, LUZP4, M11167, MAGOH, MAGOHB, MAPK11, MAPK14, MAPKAPK2, METTL1, METTL14, METTL3, MFAP1, MNAT1, MPHOSPH10, MPHOSPH6, MRM1, MRM2, MRM3, MT-ATP6, MT-ATP8, MT-CO1, MT-CO2, MT-CO3, MT-CYB, MT-ND1, MT-ND2, MT-ND3, MT-ND4, MT-ND4L, MT-ND5, MT-ND6, MT-RNR1, MT-RNR2, MT-TA, MT-TC, MT-TD, MT-TE, MT-TF, MT-TG, MT-TH, MT-TI, MT-TK, MT-TL1, MT-TL2, MT-TM, MT-TN, MT-TP, MT-TQ, MT-TR, MT-TS1, MT-TS2, MT-TT, MT-TV, MT-TW, MT-TY, MTERF3, MTERF4, MTO1, MTPAP, MTREX, MYC, NAT10, NCBP1, NCBP2, NDC1, NGRN, NHP2, NIP7, NKAP, NOB1, NOC4L, NOL11, NOL12, NOL6, NOL9, NOP10, NOP14, NOP2, NOP56, NOP58, NSRP1, NSUN2, NSUN4, NSUN6, NT5C3B, NUCLEOLIN, NUDT21, NUP107, NUP133, NUP153, NUP155, NUP160, NUP188, NUP205, NUP210, NUP214, NUP35, NUP37, NUP42, NUP43, NUP50, NUP54, NUP58, NUP62, NUP85, NUP88, NUP93, NUP98, NXF1, NXF2, NXT1, OSGEP, OSGEPL1, PABPC1, PABPN1, PAIP1, PAN2, PAN3, PAPOLA, PAPOLG, PARN, PATL1, PCBP1, PCBP2, PCF11, PDCD11, PDCD7, PELP1, PES1, PHAX, PHF5A, PLRG1, PNN, PNO1, PNPT1, PNRC2, POLDIP3, POLR2A, POLR2B, POLR2C, POLR2D, POLR2E, POLR2F, POLR2G, POLR2H, POLR2I, POLR2J, POLR2K, POLR2L, POM121, POM121C, POP1, POP4, POP5, POP7, PPIE, PPIG, PPIH, PPIL1, PPIL2, PPIL3, PPIL4, PPP1CA, PPP1CB, PPP1R10, PPP1R8, PPP2CA, PPP2R1A, PPP2R2A, PPWD1, PQBP1, PRCC, PRKCA, PRKCD, PRKRIP1, PRMT5, PRORP, PRP4K, PRPF18, PRPF19, PRPF3, PRPF31, PRPF38A, PRPF4, PRPF40A, PRPF6, PRPF8, PSMA1, PSMA2, PSMA3, PSMA4, PSMA5, PSMA6, PSMA7, PSMB1, PSMB2, PSMB3, PSMB4, PSMB5, PSMB6, PSMB7, PSMC1, PSMC2, PSMC3, PSMC4, PSMC5, PSMC6, PSMD1, PSMD11, PSMD12, PSMD13, PSMD14, PSMD2, PSMD3, PSMD6, PSMD7, PSMD8, PTBP1, PUF60, PUS1, PUS3, PUS7, PWP2, QNG1, QTRT1, QTRT2, RAE1, RAN, RANBP2, RBBP6, RBM10, RBM17, RBM22, RBM25, RBM26, RBM27, RBM28, RBM39, RBM42, RBM5, RBM7, RBM8A, RBMX, RBMX2, RCC1L, RCL1, REXO2, RIOK1, RIOK2, RIOK3, RNA45S5, RNF113A, RNGTT, RNMT, RNPC3, RNPS1, RNU11, RNU12, RNU4ATAC, RPL10, RPL10A, RPL10L, RPL11, RPL12, RPL13, RPL13A, RPL14, RPL15, RPL17, RPL18, RPL18A, RPL19, RPL21, RPL22, RPL22L1, RPL23, RPL23A, RPL24, RPL26, RPL26L1, RPL27, RPL27A, RPL28, RPL29, RPL3, RPL30, RPL31, RPL32, RPL34, RPL35, RPL35A, RPL36, RPL36A, RPL36AL, RPL37, RPL37A, RPL38, RPL39, RPL39L, RPL3L, RPL4, RPL41, RPL5, RPL6, RPL7, RPL7A, RPL8, RPL9, RPLP0, RPLP1, RPLP2, RPP14, RPP21, RPP25, RPP30, RPP38, RPP40, RPPH1, RPS10, RPS11, RPS12, RPS13, RPS14, RPS15, RPS15A, RPS16, RPS17, RPS18, RPS19, RPS2, RPS20, RPS21, RPS23, RPS24, RPS25, RPS26, RPS27, RPS27A, RPS27L, RPS28, RPS29, RPS3, RPS3A, RPS4X, RPS4Y1, RPS4Y2, RPS5, RPS6, RPS7, RPS8, RPS9, RPSA, RPUSD3, RPUSD4, RRP1, RRP36, RRP7A, RRP9, RTCB, RTRAF, SAP18, SARNP, SART1, SDE2, SEC13, SEH1L, SEM1, SENP3, SET, SF1, SF3A1, SF3A2, SF3A3, SF3B1, SF3B2, SF3B3, SF3B4, SF3B5, SF3B6, SKIC2, SKIC3, SKIC8, SLBP, SLIRP, SLU7, SMG1, SMG5, SMG6, SMG7, SMG8, SMG9, SMN1, SMNDC1, SMU1, SNIP1, SNORD3A, SNRNP200, SNRNP25, SNRNP27, SNRNP35, SNRNP40, SNRNP48, SNRNP70, SNRPA, SNRPA1, SNRPB, SNRPB2, SNRPC, SNRPD1, SNRPD2, SNRPD3, SNRPE, SNRPF, SNRPG, SNRPN, SNU13, SNUPN, SNW1, SRRM1, SRRM2, SRRT, SRSF1, SRSF10, SRSF11, SRSF12, SRSF2, SRSF3, SRSF4, SRSF5, SRSF6, SRSF7, SRSF8, SRSF9, STEEP1, SUGP1, SUPT5H, SUPV3L1, SYF2, SYMPK, TBL3, TCERG1, TENT4A, TENT4B, TEX10, TFB1M, TFIP11, TGS1, THADA, THG1L, THOC1, THOC2, THOC3, THOC5, THOC6, THOC7, THUMPD1, TNFSF13, TNPO1, TP53RK, TPR, TPRKB, TRA2B, TRDMT1, TRIT1, TRMT1, TRMT10A, TRMT10C, TRMT11, TRMT112, TRMT13, TRMT44, TRMT5, TRMT6, TRMT61A, TRMT61B, TRMT9B, TRMU, TRNT1, TRUB2, TSEN15, TSEN2, TSEN34, TSEN54, TSLIG1, TSLIG2, TSLIG3B, TSR1, TSR3, TUT1, TUT4, TUT7, TXNL4A, TYW1, TYW2, TYW3, TYW5, U2AF1, U2AF1L4, U2AF2, U2SURP, UBA52, UBB, UBC, UBL5, UPF1, UPF2, UPF3A, UPF3B, URM1, USP39, UTP11, UTP14A, UTP14C, UTP15, UTP18, UTP20, UTP25, UTP3, UTP4, UTP6, V00589, V00590, WBP11, WBP4, WDR12, WDR18, WDR3, WDR33, WDR36, WDR4, WDR43, WDR46, WDR70, WDR75, WDR77, WDR82, WTAP, X03205, X04293, X59360, X59361, X59362, XAB2, XPO1, XPOT, XRN1, XRN2, YBX1, YJU2, YRDC, YTHDC1, YTHDC2, YWHAB, YWHAZ, ZC3H11A, ZC3H18, ZC3H3, ZC3H4, ZCCHC7, ZCCHC8, ZCRB1, ZFC3H1, ZFP36, ZFP36L1, ZMAT2, ZMAT5, ZNF473, ZNF830, ZRSR2
Severe acute respiratory syndrome coronavirus 2 genes: rep